Fluvoxamine
Canis lupus familiaris, Comparative Toxicogenomics Database, MeSH D016666

Effects on cell and tissue processes:
- Fluvoxamine results in decreased membrane repolarization during ventricular cardiac muscle cell action potential, in Heart (PMID 25560394)
- Fluvoxamine results in increased negative regulation of cardiac conduction, in Heart (PMID 25560394)
- Fluvoxamine results in increased negative regulation of heart rate, in Heart (PMID 25560394)
- Fluvoxamine results in increased negative regulation of systemic arterial blood pressure, in Cardiovascular System (PMID 25560394)
- Fluvoxamine results in increased negative regulation of the force of heart contraction, in Heart (PMID 25560394)
